Caption: Fabrication of TE-NSPs. In order to create the cell aggregates, cells are first obtained from the ventral mesencephalon of transgenic rat embryos. In order to enrich the cell population for dopaminergic neurons, the cells are dissociated and run through a flow cytometer where fluorescent labels can be used to perform FACS. The purified cells are then centrifuged in custom, inverted PDMS wells to create cell aggregates. In order to generate the biomaterial micro-columns, agarose is gelled in a capillary tube containing a needle. Once the agarose has hardened, the needle is removed to create a hollow agarose tube, which is then filled with an ECM core. Lastly, the aggregates are inserted into the ends of the tubes, where they extend neurites over days to weeks in vitro.
Paper: Axonal Tract Reconstruction Using a Tissue-Engineered Nigrostriatal Pathway in a Rat Model of Parkinson’s Disease. Laura A. Struzyna, et al. Int J Mol Sci. 2022 Nov;23(22):13985. PMC9692781, F1
Pathway figure: Axonal Tract Reconstruction Using a Tissue-Engineered Nigrostriatal Pathway in a Rat Model of Parkinson’s Disease
